DUSP10 (dual specificity phosphatase 10)
Signalling relations curated in SPIKE. Organism: Homo sapiens.

Interacts with: MAPK14 (Y2H) [PMID 20936779]